Fluorouracil Action Pathway (SMP0000470, PW000257)

Organism: Homo sapiens
Category: Metabolite Pathway / Drug Action

Description
Fluorouracil (5-FU), sold under the brand name Adrucil among others, is a fluoropyrimidine anticancer drug. By injection into a vein, it is used to treat colon cancer, esophageal cancer, stomach cancer, pancreatic cancer, breast cancer, and cervical cancer. As a cream, it is used for actinic keratosis, basal cell carcinoma, and skin warts. Fluorouracil is on the World Health Organization's List of Essential Medicines, the most effective and safe medicines needed in a health system . Fluorouracil exerts cytotoxic effects on the cell by direct incorporation into DNA and RNA as well as by inhibiting thymidylate synthase.

Reactions and transport
1. Fluorouracil => Thymidylate synthase (TYMS); in Cytosol

Proteins
Thymidylate synthase (TYMS, P04818)

Metabolites
Fluorouracil

References
PMID 12724731, PMID 1707544, PMID 2987839, PMID 2243092, PMID 12706868